HCV replication cycle
Emerging roles of interferon-stimulated genes in the innate immune response to hepatitis C virus infection. Mun-Teng Wong, et al. Cell Mol Immunol. 2016 Jan;13(1):11-35. PMC4712384, F2

HCV replication cycle. As shown, the HCV LVP is coated with ApoB and ApoE, which are marked by light green and light blue stripes, respectively, on its surface. The LVP attaches to SRB1 and to CD81 and further interacts with the tight junction protein claudin-1 and with occludin. Virus entry into cell proceeds through receptor-mediated endocytosis at the cell surface. Subsequent to internalization, the viral envelope fuses with the endosomal membrane under acidic pH, and the viral genome is uncoated and released into the cytoplasm. To dissect these two events, internalization and fusion are conventionally depicted as two seemingly separate steps in the cytoplasm. Viral RNA is translated at the ER to produce the polyprotein, which is subsequently processed into mature structural and non-structural proteins. Viral non-structural proteins, in conjunction with host factors, form a membranous web where viral RNA replication occurs. HCV particle assembly most likely initiates near the ER and LD where core protein and viral RNA accumulate. Finally, HCV particles are secreted into the extracellular milieu via the secretory pathway. Viral replication and assembly occur in the proximity of LDs and in lipid raft microdomains, which are shown in the inserted dashed rectangle. Apo, apolipoprotein; CD81, cluster of differentiation 81; ER, endoplasmic reticulum; HCV, hepatitis C virus; LD, lipid droplet; LVP, lipoviral particle.

Possible Homo sapiens genes, matched automatically to the figure's text: CD81, EGFR, LDLR, EPHA2, CLDN1, OCLN, NPC1L1
